SNHG8 (Homo sapiens): relations recorded in Comparative Toxicogenomics Database
This database curates links between chemicals and genes. Its gene-to-gene pairs are inferred by rule, often only because both genes are linked to the same chemical, so the cited papers may not show a direct effect.

SNHG8 has its expression controlled by NOG [PMID 27188386].
SNHG8 has its state changed by AQP7 [PMID 11972053, 32406909]; AQP9 [PMID 11972053, 19341753, 32406909]; AS3MT [PMID 28537708, 32406909]; CTSL [PMID 23968587, 32406909]; GSTO1 [PMID 16930657, 32406909]; PNP [PMID 12928150, 19248796, 32406909]; SLCO1B1 [PMID 16479312, 32406909].
SNHG8 is affected by 2,2',4,4'-Tetrabromodiphenyl ether [PMID 19095052]; 2,3,7,8-tetrachlorodibenzodioxine [PMID 20106945, 21632981]; Lactic Acid [PMID 30851411]; N,N-diethyl-m-toluamide [PMID 28991164]; Resveratrol [PMID 26667767]; acrolein [PMID 32699268]; aflatoxin B1 [PMID 27153756]; alpha-pinene [PMID 32699268]; antimycin A [PMID 33512557]; aristolochic acid A [PMID 33212167]; arsenite(3-) [PMID 32406909]; benzo[a]pyrene [PMID 20106945, 21632981]; bisphenol A [PMID 30903817]; chloropicrin [PMID 26352163]; crocidolite asbestos [PMID 29523930]; crotonaldehyde [PMID 20471460]; cyclosporin A [PMID 20106945]; deguelin [PMID 33512557]; dicrotophos [PMID 28302478]; diuron [PMID 35967413]; dorsomorphin [PMID 27188386]; ethyl methanesulfonate [PMID 23649840]; fenpyroximate [PMID 33512557]; fipronil [PMID 28991164]; lipopolysaccharide [PMID 26667767].
SNHG8 is affected by methyl methanesulfonate [PMID 23649840]; methylisothiazolinone [PMID 31629900]; ozone [PMID 32699268]; paracetamol [PMID 21420995]; perfluorononanoic acid [PMID 32588087]; pyrimidifen [PMID 33512557]; quercetin [PMID 21632981]; rotenone [PMID 33512557]; sodium arsenite [PMID 34032870]; tebufenpyrad [PMID 33512557]; temozolomide [PMID 31758290]; thifluzamide [PMID 33512557]; trichostatin A [PMID 24935251, 26272509, 27188386]; valproic acid [PMID 23179753, 25979313]; volatile organic compound [PMID 32699268].
SNHG8 is in a complex with G3BP1.